MNXR125757: L-aspartate:phenylpyruvate aminotransferase

Reaction: L-aspartate + 3-phenylpyruvate = oxaloacetate + L-phenylalanine
Mass and charge balanced.
Compounds:
- L-aspartate (MNXM1364497; chebi:29991), C4H6NO4, charge -1, SMILES [NH3+][C@@H](CC(=O)[O-])C(=O)[O-]
- 3-phenylpyruvate (MNXM730221; chebi:18005), C9H7O3, charge -1, SMILES O=C([O-])C(=O)CC1=CC=CC=C1
- oxaloacetate (MNXM46; chebi:16452), C4H2O5, charge -2, SMILES O=C([O-])CC(=O)C(=O)[O-]
- L-phenylalanine (MNXM741664; chebi:58095), C9H11NO2, charge 0, SMILES [NH3+][C@@H](CC1=CC=CC=C1)C(=O)[O-]
EC numbers: 2.6.1.57 (aromatic-amino-acid transaminase); 2.6.1.70 (aspartate--phenylpyruvate transaminase)

The same reaction in each source database:
- KEGG R00695 (L-aspartate:phenylpyruvate aminotransferase): L-Aspartate + Phenylpyruvate <=> Oxaloacetate + L-Phenylalanine
- MetaCyc 2.6.1.70-RXN: 3-phenyl-2-oxopropanoate + L-aspartate <=> L-phenylalanine + oxaloacetate
- Rhea 14097: 3-phenylpyruvate + L-aspartate = oxaloacetate + L-phenylalanine
- SABIO-RK 1075: L-Aspartate + Phenylpyruvate = L-Phenylalanine + Oxaloacetate
- ModelSEED rxn00494 (L-Aspartate:phenylpyruvate aminotransferase; L-aspartate:phenylpyruvate aminotransferase; R00695; aspartate-phenylpyruvate aminotransferase; aspartate-phenylpyruvate transaminase): L-Aspartate + Phenylpyruvate = Oxaloacetate + L-Phenylalanine
